LSM2: innate immunity interactions
Curated in InnateDB. Organism: Homo sapiens.

AES interacts with LSM2 (physical association). two hybrid, PMID 25416956
BRF2 interacts with LSM2 (physical association; LSM2 dna). chromatin immunoprecipitation assays, epithelial cell, cervical cancer cell line, PMID 17938208
CHD8 interacts with LSM2 (physical association; LSM2 dna). chromatin immunoprecipitation assays, epithelial cell, cervical cancer cell line, PMID 17938208
ZNF143 interacts with LSM2 (physical association; LSM2 dna). chromatin immunoprecipitation assays, epithelial cell, cervical cancer cell line, PMID 17938208